Spn (MGI:MGI:98384)
Organism: Mus musculus
Type: Gene Ontology causal activity model

Annotated activities:
- Spn acts causally upstream of or within regulation of immune response [mutant phenotype: PMID 9645617]
- Spn acts causally upstream of or within negative regulation of type IV hypersensitivity [mutant phenotype: PMID 9645617]
- Spn acts causally upstream of or within positive regulation of protein phosphorylation [genetic interaction: PMID 20360400]
- Spn acts causally upstream of or within regulation of defense response to virus [mutant phenotype: PMID 7566153]
- Spn acts causally upstream of or within negative thymic T cell selection [mutant phenotype: PMID 10429671]
- Spn acts causally upstream of or within negative regulation of cell adhesion [direct assay: PMID 11937524]
- Spn acts causally upstream of or within defense response to bacterium [mutant phenotype: PMID 10899905]
- Spn acts causally upstream of or within cell surface receptor signaling pathway (occurs in T cell) [direct assay: PMID 7790813]
- Spn acts causally upstream of or within positive regulation of tumor necrosis factor production [mutant phenotype: PMID 10899905]
- Spn acts causally upstream of or within T cell costimulation [direct assay: PMID 7790813]
- Spn acts causally upstream of or within negative regulation of T cell proliferation [mutant phenotype: PMID 15117976]
- Spn acts causally upstream of or within positive regulation of T cell proliferation [direct assay: PMID 11380685, PMID 7790813]
- Spn acts causally upstream of or within negative regulation of T cell activation [mutant phenotype: PMID 9645617]
- Spn acts causally upstream of or within response to protozoan [direct assay: PMID 11994475]
- Spn acts causally upstream of or within apoptotic signaling pathway [direct assay: PMID 10429671]
- Spn has protein binding; input Siglec1 [physical interaction: PMID 11238599]
- Spn has protein binding; input Hipk2 [physical interaction: PMID 20360400]
- Spn has protein binding; input Rdx [physical interaction: PMID 12068294]
Other statements:
- Spn (located in basement membrane (part of bronchus)) [direct assay: PMID 7514104]
- Spn (located in basement membrane (part of endometrium)) [direct assay: PMID 7514104]
- Spn (located in basement membrane (part of glomerular basement membrane of mature renal corpuscle)) [direct assay: PMID 7514104]
- Spn (located in external side of plasma membrane (part of B cell)) [direct assay: PMID 7795661]
- Spn (located in external side of plasma membrane (part of B cell; part of bone marrow)) [direct assay: PMID 7477353]
- Spn (located in external side of plasma membrane (part of CD4-positive, alpha-beta T cell)) [direct assay: PMID 14635057]
- Spn (located in external side of plasma membrane (part of T cell)) [direct assay: PMID 9645617]
- Spn (located in external side of plasma membrane (part of blood; part of blood cell)) [direct assay: PMID 10943842]
- Spn (located in external side of plasma membrane (part of lymphocyte)) [direct assay: PMID 11380685]
- Spn (located in external side of plasma membrane (part of precursor B cell)) [direct assay: PMID 8920854]
- Spn (located in external side of plasma membrane (part of pro-B cell)) [direct assay: PMID 8920854]
- Spn (located in external side of plasma membrane) [direct assay: PMID 7514104]
- Spn (located in extracellular region) [sequence orthology: GO_REF:0000008]
- Spn (located in plasma membrane (part of T cell)) [direct assay: PMID 11937524]
- Spn (located in uropod (part of T cell)) [direct assay: PMID 11728336]